Possible Homo sapiens genes, matched automatically to the figure's text: G6PD, PGD, GAPDH

Caption: Metabolic pathways of glycolysis and the oxidative pentose phosphate pathway in plants. Figure 5 illustrates the metabolic pathways of glycolysis and the oxidative pentose phosphate pathway (PPP) in plants, highlighting the interconversion of key intermediates and the enzymes involved. The inhibition of key enzyme glyceraldehyde-3-phosphate dehydrogenase in the glycolysis (on the left) navigates the carbon flux towards the oxidative PPP (on the right), boosting NADPH production for redox balance. Figure 6 was conceptualized based on the mechanisms described in (Minen et al., 2025)
Paper: Peptides from plants and microorganisms: a defense strategy for biotic and abiotic stresses. Dung Minh Ha-Tran, et al. Front Plant Sci. 2025;16(NA). PMC12583093, F6
Pathway figure: Metabolic pathways of glycolysis and the oxidative pentose phosphate pathway in plants
